AMP biosynthesis via salvage pathway in Yersinia pseudotuberculosis serotype O:1b (strain IP 31758)

Class: Purine metabolism

Sub-pathway: AMP from ADP
Step 1 of 1: Adenylate kinase, gene adk (YpsIP31758_3054), UniProt A7FL86, EC 2.7.4.3
  AMP + ATP = 2 ADP [RHEA:12973]
  Location: Cytoplasm
  Function: Catalyzes the reversible transfer of the terminal phosphate group between ATP and AMP. Plays an important role in cellular energy homeostasis and in adenine nucleotide metabolism.
  Evidence for the pathway: by sequence model

Sub-pathway: AMP from adenine
Step 1 of 1: Adenine phosphoribosyltransferase, gene apt (YpsIP31758_3060), UniProt A7FL92, EC 2.4.2.7
  AMP + diphosphate = 5-phospho-alpha-D-ribose 1-diphosphate + adenine [RHEA:16609]
  Location: Cytoplasm
  Evidence for the pathway: by sequence model
